Regulator: DAMPS
Type: stimulus
Organism: Homo sapiens
Identifier: SIGNOR-ST18

Targets:
1. DAMPS (stimulus) up-regulates the activity of AIM2 (indirect). PMID 16037825
2. DAMPS (stimulus) up-regulates AP-1/clathrin vescicle (complex) (indirect). PMID 25720354
3. DAMPS (stimulus) up-regulates AP-2/clathrin vescicle (complex) (indirect). PMID 25720354
4. DAMPS (stimulus) up-regulates AP-3/clathrin vescicle (complex) (indirect). PMID 25720354
5. DAMPS (stimulus) up-regulates the activity of MEFV (indirect). PMID 16037825
6. DAMPS (stimulus) up-regulates the activity of NAIP (indirect). PMID 16037825
7. DAMPS (stimulus) up-regulates the activity of NLRP1 (indirect). PMID 16037825
8. DAMPS (stimulus) up-regulates the activity of TLRs (protein family) by binding. PMID 25644504